Enzyme: 4-hydroxy-tetrahydrodipicolinate synthase
EC 4.3.3.7
Class: Lyases > Carbon-nitrogen lyases > Amine-lyases
Systematic name: L-aspartate-4-semialdehyde hydro-lyase [adding pyruvate and cyclizing; (4S)-4-hydroxy-2,3,4,5-tetrahydro-(2S)-dipicolinate-forming]
Also called: dihydrodipicolinate synthase (incorrect); dihydropicolinate synthetase (incorrect); dihydrodipicolinic acid synthase (incorrect); L-aspartate-4-semialdehyde hydro-lyase (adding pyruvate and cyclizing); dapA (gene name).

Reaction:
* pyruvate + L-aspartate-4-semialdehyde = (2S,4S)-4-hydroxy-2,3,4,5-tetrahydrodipicolinate + H2O

Reactions in KEGG:
* L-Aspartate 4-semialdehyde + Pyruvate <=> (2S,4S)-4-Hydroxy-2,3,4,5-tetrahydrodipicolinate + H2O (R10147)

Substrates:
* pyruvate; L-aspartate-4-semialdehyde

Products:
* (2S,4S)-4-hydroxy-2,3,4,5-tetrahydrodipicolinate; H2O

Pathways:
* Monobactam biosynthesis (map00261)
* Lysine biosynthesis (map00300)
* Metabolic pathways (map01100)
* Biosynthesis of secondary metabolites (map01110)
* Microbial metabolism in diverse environments (map01120)

Comment:
* The reaction can be divided into three consecutive steps: Schiff base formation with pyruvate, the addition of L-aspartate-semialdehyde, and finally transimination leading to cyclization with simultaneous dissociation of the product. The product of the enzyme was initially thought to be (S)-2,3-dihydrodipicolinate [1,2], and the enzyme was classified accordingly as EC 4.2.1.52, dihydrodipicolinate synthase. Later studies of the enzyme from the bacterium Escherichia coli have suggested that the actual product of the enzyme is (2S,4S)-4-hydroxy-2,3,4,5-tetrahydrodipicolinate [3], and thus the enzyme has been reclassified as 4-hydroxy-tetrahydrodipicolinate synthase. However, the identity of the product is still controversial, as more recently it has been suggested that it may be (S)-2,3-dihydrodipicolinate after all [5].

Orthologs:
* 4-hydroxy-tetrahydrodipicolinate synthase (dapA, K01714): Arabidopsis DHDPS2, DHDPS1; E. coli dapA

History:
* EC 4.3.3.7 created 1972 as EC 4.2.1.52, transferred 2012 to EC 4.3.3.7, modified 2020

References:
* Yugari Y and Gilvarg C. The condensation step in diaminopimelate synthesis. J Biol Chem 240:4710-6 (1965) PMID:5321309
* Blickling S et al. Reaction mechanism of Escherichia coli dihydrodipicolinate synthase investigated  by X-ray crystallography and NMR spectroscopy. Biochemistry 36:24-33 (1997) PMID:8993314
* Devenish SR et al. NMR studies uncover alternate substrates for dihydrodipicolinate synthase and suggest that dihydrodipicolinate reductase is also a dehydratase. J Med Chem 53:4808-12 (2010) PMID:20503968
* Soares da Costa TP et al. How essential is the 'essential' active-site lysine in dihydrodipicolinate synthase? Biochimie 92:837-45 (2010) PMID:20353808
* Karsten WE et al. Identification of 2, 3-dihydrodipicolinate as the product of the dihydrodipicolinate synthase reaction from Escherichia coli. Arch Biochem Biophys 653:50-62 (2018) PMID:29944868
